Reaction catalysed:
- S,S-dimethyl-beta-propiothetin = acrylate + dimethyl sulfide + H(+)
Rhea reactions: S,S-dimethyl-beta-propiothetin = acrylate + dimethyl sulfide + H(+) (RHEA:19965)
Cofactors recorded on its proteins: a divalent metal cation (5), Fe(2+) (1)

Swiss-Prot proteins (18 in 10 organisms):
- Alcaligenes faecalis: dddY (E7DDH2)
- Cereibacter sphaeroides (strain ATCC 17023 / DSM 158 / JCM 6121 / CCUG 31486 / LMG 2827 / NBRC 12203 / NCIMB 8253 / ATH 2.4.1.) (Rhodobacter sphaeroides): dddL (Q3J6L0)
- Durusdinium sp. clade D (Symbiodinium sp. clade D): ALMA1 (P0DN22)
- Emiliania huxleyi (Coccolithophore) (Pontosphaera huxleyi): ALMA1 (P0DN21), ALMA2 (P0DN23)
- Emiliania huxleyi (strain CCMP1516): ALMA1 (R1F9H0), ALMA2 (R1DS73), ALMA3 (R1G6M4), ALMA4 (R1ERP2), ALMA5 (R1ENF4), ALMA6 (R1F493), ALMA7 (R1CW23)
- Roseobacter denitrificans (strain ATCC 33942 / OCh 114) (Erythrobacter sp. (strain OCh 114)) (Roseobacter denitrificans): dddP (Q166H0)
- Roseovarius nubinhibens (strain ATCC BAA-591 / DSM 15170 / ISM): dddP (A3SK19)
- Ruegeria lacuscaerulensis (strain DSM 11314 / KCTC 2953 / ITI-1157) (Silicibacter lacuscaerulensis): dddQ (D0CY60)
- Ruegeria pomeroyi (strain ATCC 700808 / DSM 15171 / DSS-3) (Silicibacter pomeroyi): dddQ (Q5LT18), dddW (Q5LW89)
- Shewanella woodyi (strain ATCC 51908 / MS32): dddY (B1KN81)

This is EC 4.4.1.3, dimethylpropiothetin dethiomethylase.
Class: Lyases (EC 4.-.-.-) > Carbon-sulfur lyases (EC 4.4.-.-) > Carbon-sulfur lyases (EC 4.4.1.-)
